quinaprilat
Homo sapiens, Comparative Toxicogenomics Database, MeSH C054501

Interactions in context:
- quinaprilat inhibits the reaction [SLC15A1 protein results in increased uptake of glycylsarcosine] (PMID 18713951)
- quinaprilat inhibits the reaction [SLC15A2 protein results in increased uptake of glycylsarcosine] (PMID 18713951)
